Purine and Pyrimidine Biosynthesis in Shigella dysenteriae Sd197
Subsystem of iSDY_1059, a genome-scale metabolic model of Shigella dysenteriae Sd197. It holds 26 reactions and 22 genes.

reaction | equation | compartment | EC | gene rule | PMID
Phosphoribosylaminoimidazole carboxylase (mutase rxn) | 5-amino-1-(5-phospho-D-ribosyl)imidazole-4-carboxylate <-> 5-phosphoribosyl-5-carboxyaminoimidazole | cytosol | 5.4.99.18 | purE | -
Aspartate carbamoyltransferase | L-Aspartate + Carbamoyl phosphate -> N-Carbamoyl-L-aspartate + H+ + Phosphate | cytosol | 2.1.3.2 | (pyrI and pyrB) or pyrB | -
Dihydroorotase | (S)-Dihydroorotate + H2O <-> N-Carbamoyl-L-aspartate + H+ | cytosol | 3.5.2.3 | pyrC | -
CTP synthase (glutamine) | ATP + L-Glutamine + H2O + UTP -> ADP + CTP + L-Glutamate + 2 H+ + Phosphate | cytosol | 6.3.4.2 | pyrG | -
Dihydoorotic acid dehydrogenase (quinone8) | (S)-Dihydroorotate + Ubiquinone-8 -> Orotate + Ubiquinol-8 | cytosol | - | pyrD | -
Orotate phosphoribosyltransferase | Orotidine 5'-phosphate + Diphosphate <-> Orotate + 5-Phospho-alpha-D-ribose 1-diphosphate | cytosol | 2.4.2.10 | pyrE | -
Glutamine phosphoribosyldiphosphate amidotransferase | L-Glutamine + H2O + 5-Phospho-alpha-D-ribose 1-diphosphate -> L-Glutamate + Diphosphate + 5-Phospho-beta-D-ribosylamine | cytosol | 2.4.2.14 | purF | -
Phosphoribosylglycinamide synthase | ATP + Glycine + 5-Phospho-beta-D-ribosylamine <-> ADP + N1-(5-Phospho-D-ribosyl)glycinamide + H+ + Phosphate | cytosol | 6.3.4.13 | purD | -
Phosphoribosylglycinamide formyltransferase | 10-Formyltetrahydrofolate + N1-(5-Phospho-D-ribosyl)glycinamide <-> N2-Formyl-N1-(5-phospho-D-ribosyl)glycinamide + H+ + 5,6,7,8-Tetrahydrofolate | cytosol | 2.1.2.2 | purN | -
Phosphoribosylformylglycinamidine synthase | ATP + N2-Formyl-N1-(5-phospho-D-ribosyl)glycinamide + L-Glutamine + H2O -> ADP + 2-(Formamido)-N1-(5-phospho-D-ribosyl)acetamidine + L-Glutamate + H+ + Phosphate | cytosol | 6.3.5.3 | purL | -
Phosphoribosylaminoimidazole synthase | ATP + 2-(Formamido)-N1-(5-phospho-D-ribosyl)acetamidine -> ADP + 5-amino-1-(5-phospho-D-ribosyl)imidazole + 2 H+ + Phosphate | cytosol | 6.3.3.1 | purM | -
Phosphoribosylaminoimidazole carboxylase | 5-amino-1-(5-phospho-D-ribosyl)imidazole + ATP + Bicarbonate -> 5-phosphoribosyl-5-carboxyaminoimidazole + ADP + H+ + Phosphate | cytosol | 6.3.4.18 | purK | -
Phosphoribosylaminoimidazolecarboxamide formyltransferase | 10-Formyltetrahydrofolate + 5-Amino-1-(5-Phospho-D-ribosyl)imidazole-4-carboxamide <-> 5-Formamido-1-(5-phospho-D-ribosyl)imidazole-4-carboxamide + 5,6,7,8-Tetrahydrofolate | cytosol | 2.1.2.3 | purH | -
IMP cyclohydrolase | H2O + IMP <-> 5-Formamido-1-(5-phospho-D-ribosyl)imidazole-4-carboxamide | cytosol | 2.1.2.3, 3.5.4.10 | purH | -
GAR transformylase-T | ATP + Formate + N1-(5-Phospho-D-ribosyl)glycinamide -> ADP + N2-Formyl-N1-(5-phospho-D-ribosyl)glycinamide + H+ + Phosphate | cytosol | 2.1.2.- | purT | -
Dihydroorotic acid (menaquinone-8) | (S)-Dihydroorotate + Menaquinone 8 -> Menaquinol 8 + Orotate | cytosol | - | pyrD | -
Orotidine-5'-phosphate decarboxylase | H+ + Orotidine 5'-phosphate -> CO2 + UMP | cytosol | 4.1.1.23 | pyrF | -
Phosphoribosylaminoimidazolesuccinocarboxamide synthase | 5-amino-1-(5-phospho-D-ribosyl)imidazole-4-carboxylate + L-Aspartate + ATP -> (S)-2-[5-Amino-1-(5-phospho-D-ribosyl)imidazole-4-carboxamido]succinate + ADP + H+ + Phosphate | cytosol | 6.3.2.6 | purC | -
Adenylosuccinate lyase | (S)-2-[5-Amino-1-(5-phospho-D-ribosyl)imidazole-4-carboxamido]succinate <-> 5-Amino-1-(5-Phospho-D-ribosyl)imidazole-4-carboxamide + Fumarate | cytosol | 4.3.2.2 | purB | -
Adenylsuccinate lyase | N6-(1,2-Dicarboxyethyl)-AMP <-> AMP + Fumarate | cytosol | 4.3.2.2 | purB | -
Fumarate dependent DHORD | (S)-Dihydroorotate + Fumarate -> Orotate + Succinate | cytosol | 1.3.98.1 | - | -
Phosphoribosylaminoimidazolesuccinocarboxamide synthase | 5-amino-1-(5-phospho-D-ribosyl)imidazole-4-carboxylate + L-Aspartate + ATP <-> (S)-2-[5-Amino-1-(5-phospho-D-ribosyl)imidazole-4-carboxamido]succinate + ADP + H+ + Phosphate | cytosol | 6.3.2.6 | purC | -
Adenylosuccinate synthase | L-Aspartate + GTP + IMP -> N6-(1,2-Dicarboxyethyl)-AMP + GDP + 2 H+ + Phosphate | cytosol | 6.3.4.4 | purA | -
GMP reductase | GMP + 2 H+ + Nicotinamide adenine dinucleotide phosphate - reduced -> IMP + Nicotinamide adenine dinucleotide phosphate + Ammonium | cytosol | 1.7.1.7 | guaC | -
IMP dehydrogenase | H2O + IMP + Nicotinamide adenine dinucleotide -> H+ + Nicotinamide adenine dinucleotide - reduced + Xanthosine 5'-phosphate | cytosol | 1.1.1.205 | guaB | -
GMP synthase | ATP + L-Glutamine + H2O + Xanthosine 5'-phosphate -> AMP + L-Glutamate + GMP + 2 H+ + Diphosphate | cytosol | 6.3.5.2 | guaA | -